RHEA:65808: decanoyl-[acyl-carrier protein] acetylenase

Enzyme classification: EC 1.14.19.78, decanoyl-[acyl-carrier protein] acetylenase
Equation: decanoyl-[ACP] + 4 reduced [2Fe-2S]-[ferredoxin] + 2 O2 + 4 H(+) = dec-9-ynoyl-[ACP] + 4 oxidized [2Fe-2S]-[ferredoxin] + 4 H2O
Participants:
- decanoyl-[ACP]: GENERIC:9640; reactive part O-(S-decanoylpantetheine-4'-phosphoryl)-L-serine residue (CHEBI:78468)
- 4 x reduced [2Fe-2S]-[ferredoxin]: GENERIC:10001; reactive part [2Fe-2S](1+) (CHEBI:33738)
- 4 x H(+) [hydron]: CHEBI:15378; formula H, charge 1; SMILES [H+]
- 2 x O2 [dioxygen]: CHEBI:15379; formula O2, charge 0; SMILES O=O
- dec-9-ynoyl-[ACP]: GENERIC:16917; reactive part O-(S-dec-9-ynoylpantetheine-4-phosphoryl)serine residue (CHEBI:155843)
- 4 x oxidized [2Fe-2S]-[ferredoxin]: GENERIC:10000; reactive part [2Fe-2S](2+) (CHEBI:33737)
- 4 x H2O [water]: CHEBI:15377; formula H2O, charge 0; SMILES O
Reaction SMILES (left to right): *N[C@@H](COP(=O)([O-])OCC(C)(C)[C@@H](O)C(=O)NCCC(=O)NCCSC(=O)CCCCCCCCC)C(*)=O.S1[Fe]S[Fe+]1.S1[Fe]S[Fe+]1.S1[Fe]S[Fe+]1.S1[Fe]S[Fe+]1.O=O.O=O.[H+].[H+].[H+].[H+]>>*N[C@@H](COP(=O)([O-])OCC(C)(C)[C@@H](O)C(=O)NCCC(=O)NCCSC(=O)CCCCCCCC#C)C(*)=O.S1[Fe+]S[Fe+]1.S1[Fe+]S[Fe+]1.S1[Fe+]S[Fe+]1.S1[Fe+]S[Fe+]1.[H]O[H].[H]O[H].[H]O[H].[H]O[H]
Status: approved, chemically balanced.
Cross-references: MetaCyc RXN-21398
Comment: Multi-step reaction: RHEA:65820 and RHEA:65824 The electron donor has not been identified explicitly but most likely is ferredoxin in the bacterial cells.

Enzymes curated in Swiss-Prot (1 proteins, 1 organisms):
- Teredinibacter turnerae (strain ATCC 39867 / T7901): ttuB, Decanoyl-[acyl-carrier protein] acetylenase (C5BK13; experimental; PMID:26441143)

Literature: PMID:26441143
